Hydrogen Peroxide (part 11 of 11)
Rattus norvegicus, Comparative Toxicogenomics Database, MeSH D006861

- Hydrogen Peroxide results in increased protein oxidation, in Retinal Horizontal Cells (PMID 31969611)
- notoginsenoside R1 inhibits the reaction [Hydrogen Peroxide results in increased protein oxidation], in PC12 Cells (PMID 24437944)
- PBK protein inhibits the reaction [Hydrogen Peroxide results in increased protein oxidation], in PC12 Cells (PMID 25065601)
- 3,4-dihydroxyphenylethanol inhibits the reaction [Hydrogen Peroxide results in increased reactive oxygen species biosynthetic process], in Vibrissae, Dermis, Cells, Cultured, Intracellular Space (PMID 31332898)
- 3-methylquercetin inhibits the reaction [Hydrogen Peroxide results in increased reactive oxygen species biosynthetic process], in Myoblasts, Cardiac, Cell Line (PMID 17045724)
- 3-methylquercetin inhibits the reaction [[Hydrogen Peroxide results in increased reactive oxygen species biosynthetic process] which results in increased abundance of Reactive Oxygen Species], in PC12 Cells (PMID 19222219)
- 5-aminoisoquinolinone inhibits the reaction [Hydrogen Peroxide results in increased reactive oxygen species biosynthetic process], in Myocytes, Cardiac, Cell Line (PMID 23352507)
- Chloroquine inhibits the reaction [3,4-dihydroxyphenylethanol inhibits the reaction [Hydrogen Peroxide results in increased reactive oxygen species biosynthetic process]], in Vibrissae, Dermis, Cells, Cultured, Intracellular Space (PMID 31332898)
- Exenatide inhibits the reaction [Hydrogen Peroxide results in increased reactive oxygen species biosynthetic process], in Pancreas, Insulin-Secreting Cells, Cell Line, Tumor (PMID 27939242)
- FOXO1 protein inhibits the reaction [Hydrogen Peroxide results in increased reactive oxygen species biosynthetic process], in Myocytes, Cardiac, Cells, Cultured (PMID 21159781)
- FOXO3 protein inhibits the reaction [Hydrogen Peroxide results in increased reactive oxygen species biosynthetic process], in Myocytes, Cardiac, Cells, Cultured (PMID 21159781)
- hesperetin inhibits the reaction [[Hydrogen Peroxide results in increased reactive oxygen species biosynthetic process] which results in increased abundance of Reactive Oxygen Species], in PC12 Cells (PMID 19222219)
- Hydrogen Peroxide results in increased reactive oxygen species biosynthetic process, in Myocytes, Cardiac, Cells, Cultured (PMID 21159781)
- Hydrogen Peroxide results in increased reactive oxygen species biosynthetic process, in Myocytes, Cardiac, Cell Line (PMID 23352507)
- Hydrogen Peroxide results in increased reactive oxygen species biosynthetic process, in Brain, Cell Line, Tumor (PMID 16647178)
- Hydrogen Peroxide results in increased reactive oxygen species biosynthetic process, in Liver, Epithelial Cells, Cell Line (PMID 27154496)
- Hydrogen Peroxide results in increased reactive oxygen species biosynthetic process, in Myoblasts, Cardiac, Cell Line (PMID 14505808, 17045724)
- Hydrogen Peroxide results in increased reactive oxygen species biosynthetic process, in Heart, Cell Line (PMID 27525270)
- Hydrogen Peroxide results in increased reactive oxygen species biosynthetic process, in Pancreas, Insulin-Secreting Cells, Cell Line, Tumor (PMID 27939242)
- Hydrogen Peroxide results in increased reactive oxygen species biosynthetic process, in Pancreatic Stellate Cells, Cells, Cultured (PMID 30243730)
- Hydrogen Peroxide results in increased reactive oxygen species biosynthetic process, in Vibrissae, Dermis, Cells, Cultured, Intracellular Space (PMID 31332898)
- [Hydrogen Peroxide results in increased reactive oxygen species biosynthetic process] which results in increased abundance of Reactive Oxygen Species, in PC12 Cells (PMID 19222219)
- isosakuranetin inhibits the reaction [[Hydrogen Peroxide results in increased reactive oxygen species biosynthetic process] which results in increased abundance of Reactive Oxygen Species], in PC12 Cells (PMID 19222219)
- [linsidomine results in increased reactive oxygen species biosynthetic process] which results in increased abundance of Hydrogen Peroxide, in Cerebellar Cortex, Interneurons, Cells, Cultured (PMID 15686499)
- Luteolin inhibits the reaction [Hydrogen Peroxide results in increased reactive oxygen species biosynthetic process], in Heart, Cell Line (PMID 27525270)
- NFE2L2 protein affects the reaction [Exenatide inhibits the reaction [Hydrogen Peroxide results in increased reactive oxygen species biosynthetic process]], in Pancreas, Insulin-Secreting Cells, Cell Line, Tumor (PMID 27939242)
- Quercetin inhibits the reaction [Hydrogen Peroxide results in increased reactive oxygen species biosynthetic process], in Brain, Cell Line, Tumor (PMID 16647178)
- Quercetin inhibits the reaction [Hydrogen Peroxide results in increased reactive oxygen species biosynthetic process], in Myoblasts, Cardiac, Cell Line (PMID 14505808, 17045724)
- Quercetin inhibits the reaction [Hydrogen Peroxide results in increased reactive oxygen species biosynthetic process], in Heart, Cell Line (PMID 27525270)
- quercitrin inhibits the reaction [Hydrogen Peroxide results in increased reactive oxygen species biosynthetic process], in Brain, Cell Line, Tumor (PMID 16647178)
- Rutin inhibits the reaction [Hydrogen Peroxide results in increased reactive oxygen species biosynthetic process], in Brain, Cell Line, Tumor (PMID 16647178)
- tamarixetin inhibits the reaction [Hydrogen Peroxide results in increased reactive oxygen species biosynthetic process], in Myoblasts, Cardiac, Cell Line (PMID 17045724)
- 1,3-dihydro-1-(1-((4-(6-phenyl-1H-imidazo(4,5-g)quinoxalin-7-yl)phenyl)methyl)-4-piperidinyl)-2H-benzimidazol-2-one inhibits the reaction [N(6)-cyclopentyladenosine inhibits the reaction [[Hydrogen Peroxide affects reactive oxygen species metabolic process] which results in increased abundance of Reactive Oxygen Species]], in Myoblasts, Cardiac, Cell Line, Intracellular Space (PMID 35901927)
- 1-butyl-8-(3-noradamantyl)-3-(3-hydroxypropyl)xanthine inhibits the reaction [N(6)-cyclopentyladenosine inhibits the reaction [[Hydrogen Peroxide affects reactive oxygen species metabolic process] which results in increased abundance of Reactive Oxygen Species]], in Myoblasts, Cardiac, Cell Line, Intracellular Space (PMID 35901927)
- 1-butyl-8-(3-noradamantyl)-3-(3-hydroxypropyl)xanthine inhibits the reaction [N(6)-cyclopentyladenosine inhibits the reaction [[Hydrogen Peroxide affects reactive oxygen species metabolic process] which results in increased abundance of Reactive Oxygen Species]], in Myoblasts, Cardiac, Cell Line, Mitochondria (PMID 35901927)
- 2-(4-morpholinyl)-8-phenyl-4H-1-benzopyran-4-one inhibits the reaction [N(6)-cyclopentyladenosine inhibits the reaction [[Hydrogen Peroxide affects reactive oxygen species metabolic process] which results in increased abundance of Reactive Oxygen Species]], in Myoblasts, Cardiac, Cell Line, Intracellular Space (PMID 35901927)
- 2-(4-morpholinyl)-8-phenyl-4H-1-benzopyran-4-one inhibits the reaction [N(6)-cyclopentyladenosine inhibits the reaction [[Hydrogen Peroxide affects reactive oxygen species metabolic process] which results in increased abundance of Reactive Oxygen Species]], in Myoblasts, Cardiac, Cell Line, Mitochondria (PMID 35901927)
- Acetylcysteine inhibits the reaction [[Hydrogen Peroxide affects reactive oxygen species metabolic process] which results in increased abundance of Reactive Oxygen Species], in PC12 Cells, Intracellular Space (PMID 30104959)
- Acetylcysteine inhibits the reaction [Hydrogen Peroxide results in increased reactive oxygen species metabolic process], in Myocytes, Cardiac (PMID 24844443)
- Adenosine inhibits the reaction [[Hydrogen Peroxide affects reactive oxygen species metabolic process] which results in increased abundance of Reactive Oxygen Species], in Myoblasts, Cardiac, Cell Line, Intracellular Space (PMID 35901927)
- Adenosine inhibits the reaction [[Hydrogen Peroxide affects reactive oxygen species metabolic process] which results in increased abundance of Reactive Oxygen Species], in Myoblasts, Cardiac, Cell Line, Mitochondria (PMID 35901927)
- [[Cadmium Chloride results in increased abundance of Cadmium] which affects reactive oxygen species metabolic process] which results in increased abundance of Hydrogen Peroxide, in Basal Nucleus of Meynert (PMID 36868496)
- FR 180204 inhibits the reaction [N(6)-cyclopentyladenosine inhibits the reaction [[Hydrogen Peroxide affects reactive oxygen species metabolic process] which results in increased abundance of Reactive Oxygen Species]], in Myoblasts, Cardiac, Cell Line, Intracellular Space (PMID 35901927)
- FR 180204 inhibits the reaction [N(6)-cyclopentyladenosine inhibits the reaction [[Hydrogen Peroxide affects reactive oxygen species metabolic process] which results in increased abundance of Reactive Oxygen Species]], in Myoblasts, Cardiac, Cell Line, Mitochondria (PMID 35901927)
- gallein inhibits the reaction [N(6)-cyclopentyladenosine inhibits the reaction [[Hydrogen Peroxide affects reactive oxygen species metabolic process] which results in increased abundance of Reactive Oxygen Species]], in Myoblasts, Cardiac, Cell Line, Intracellular Space (PMID 35901927)
- gallein inhibits the reaction [N(6)-cyclopentyladenosine inhibits the reaction [[Hydrogen Peroxide affects reactive oxygen species metabolic process] which results in increased abundance of Reactive Oxygen Species]], in Myoblasts, Cardiac, Cell Line, Mitochondria (PMID 35901927)
- [[gold tetrachloride, acid results in increased abundance of Gold] which affects reactive oxygen species metabolic process] which results in increased abundance of Hydrogen Peroxide, in Basophils, Cell Line, Tumor, Intracellular Space (PMID 21376117)
- Hydrogen Peroxide affects reactive oxygen species metabolic process, in PC12 Cells, Intracellular Space (PMID 30104959)
- Hydrogen Peroxide affects reactive oxygen species metabolic process, in Retina, Ganglia, Cells, Cultured (PMID 34047419)
- Hydrogen Peroxide affects reactive oxygen species metabolic process, in Kidney, Cell Line (PMID 34896196)
- Hydrogen Peroxide affects reactive oxygen species metabolic process, in Myoblasts, Cardiac, Cell Line, Intracellular Space (PMID 35901927)
- Hydrogen Peroxide affects reactive oxygen species metabolic process, in Myoblasts, Cardiac, Cell Line, Mitochondria (PMID 35901927)
- Hydrogen Peroxide affects reactive oxygen species metabolic process, in Spinal Cord, Neurons (PMID 37981056)
- [Hydrogen Peroxide affects reactive oxygen species metabolic process] which results in increased abundance of Hydroxyl Radical, in Kidney, Cell Line (PMID 34896196)
- [Hydrogen Peroxide affects reactive oxygen species metabolic process] which results in increased abundance of Reactive Oxygen Species, in PC12 Cells, Intracellular Space (PMID 30104959)
- [Hydrogen Peroxide affects reactive oxygen species metabolic process] which results in increased abundance of Reactive Oxygen Species, in Kidney, Cell Line (PMID 34896196)
- [Hydrogen Peroxide affects reactive oxygen species metabolic process] which results in increased abundance of Reactive Oxygen Species, in Myoblasts, Cardiac, Cell Line, Intracellular Space (PMID 35901927)
- [Hydrogen Peroxide affects reactive oxygen species metabolic process] which results in increased abundance of Reactive Oxygen Species, in Myoblasts, Cardiac, Cell Line, Mitochondria (PMID 35901927)
- [Hydrogen Peroxide affects reactive oxygen species metabolic process] which results in increased abundance of Reactive Oxygen Species, in Spinal Cord, Neurons (PMID 37981056)
- Hydrogen Peroxide results in increased reactive oxygen species metabolic process, in PC12 Cells (PMID 23298159, 23833438, 38942164)
- Hydrogen Peroxide results in increased reactive oxygen species metabolic process, in Myocytes, Cardiac (PMID 24844443)
- [Hydrogen Peroxide results in increased reactive oxygen species metabolic process] which results in increased abundance of Reactive Oxygen Species, in PC12 Cells (PMID 38942164)
- hydroxygenkwanin inhibits the reaction [[Hydrogen Peroxide results in increased reactive oxygen species metabolic process] which results in increased abundance of Reactive Oxygen Species], in PC12 Cells (PMID 38942164)
- Imines analog inhibits the reaction [Hydrogen Peroxide results in increased reactive oxygen species metabolic process], in PC12 Cells (PMID 23298159)
- N(6)-cyclopentyladenosine inhibits the reaction [[Hydrogen Peroxide affects reactive oxygen species metabolic process] which results in increased abundance of Reactive Oxygen Species], in Myoblasts, Cardiac, Cell Line, Intracellular Space (PMID 35901927)
- N(6)-cyclopentyladenosine inhibits the reaction [[Hydrogen Peroxide affects reactive oxygen species metabolic process] which results in increased abundance of Reactive Oxygen Species], in Myoblasts, Cardiac, Cell Line, Mitochondria (PMID 35901927)
- Nitrendipine analog inhibits the reaction [Hydrogen Peroxide results in increased reactive oxygen species metabolic process], in Myocytes, Cardiac (PMID 24844443)
- Nitrendipine analog promotes the reaction [Hydrogen Peroxide results in increased reactive oxygen species metabolic process], in Myocytes, Cardiac (PMID 24844443)
- Pertussis Toxin inhibits the reaction [N(6)-cyclopentyladenosine inhibits the reaction [[Hydrogen Peroxide affects reactive oxygen species metabolic process] which results in increased abundance of Reactive Oxygen Species]], in Myoblasts, Cardiac, Cell Line, Intracellular Space (PMID 35901927)
- Pertussis Toxin inhibits the reaction [N(6)-cyclopentyladenosine inhibits the reaction [[Hydrogen Peroxide affects reactive oxygen species metabolic process] which results in increased abundance of Reactive Oxygen Species]], in Myoblasts, Cardiac, Cell Line, Mitochondria (PMID 35901927)
- PLK2 protein affects the reaction [[Hydrogen Peroxide affects reactive oxygen species metabolic process] which results in increased abundance of Reactive Oxygen Species], in Retina, Ganglia, Cells, Cultured (PMID 34047419)
- PLK2 protein inhibits the reaction [[Hydrogen Peroxide affects reactive oxygen species metabolic process] which results in increased abundance of Reactive Oxygen Species], in Retina, Ganglia, Cells, Cultured (PMID 34047419)
- puag-haad analog inhibits the reaction [Hydrogen Peroxide results in increased reactive oxygen species metabolic process], in PC12 Cells (PMID 23298159)
- SB 216763 inhibits the reaction [[Hydrogen Peroxide affects reactive oxygen species metabolic process] which results in increased abundance of Reactive Oxygen Species], in Retina, Ganglia, Cells, Cultured (PMID 34047419)
- SB 216763 inhibits the reaction [PLK2 protein affects the reaction [[Hydrogen Peroxide affects reactive oxygen species metabolic process] which results in increased abundance of Reactive Oxygen Species]], in Retina, Ganglia, Cells, Cultured (PMID 34047419)
- Triiodothyronine inhibits the reaction [[[Cadmium Chloride results in increased abundance of Cadmium] which affects reactive oxygen species metabolic process] which results in increased abundance of Hydrogen Peroxide], in Basal Nucleus of Meynert (PMID 36868496)
- trilobatin inhibits the reaction [[Hydrogen Peroxide affects reactive oxygen species metabolic process] which results in increased abundance of Reactive Oxygen Species], in PC12 Cells, Mitochondria (PMID 30104959)
- trilobatin inhibits the reaction [[Hydrogen Peroxide affects reactive oxygen species metabolic process] which results in increased abundance of Reactive Oxygen Species], in PC12 Cells, Intracellular Space (PMID 30104959)
- Hydrogen Peroxide results in decreased regulation of cell size, in Astrocytes, Cells, Cultured (PMID 15683462)
- 5-hydroxydecanoic acid inhibits the reaction [Diazoxide inhibits the reaction [Hydrogen Peroxide affects regulation of mitochondrial membrane potential]], in Myocytes, Cardiac, Cells, Cultured (PMID 12623783)
- Acetylcysteine inhibits the reaction [Hydrogen Peroxide affects regulation of mitochondrial membrane potential], in PC12 Cells, Mitochondria (PMID 30104959)
- Diazoxide inhibits the reaction [Hydrogen Peroxide affects regulation of mitochondrial membrane potential], in Myocytes, Cardiac, Cells, Cultured (PMID 12623783)
- Hydrogen Peroxide affects regulation of mitochondrial membrane potential, in Myocytes, Cardiac, Cells, Cultured (PMID 12623783)
- Hydrogen Peroxide affects regulation of mitochondrial membrane potential, in Myocytes, Cardiac, Cell Line (PMID 27046792)
- Hydrogen Peroxide affects regulation of mitochondrial membrane potential, in Myoblasts, Cardiac, Cell Line (PMID 14505808)
- Hydrogen Peroxide affects regulation of mitochondrial membrane potential, in PC12 Cells, Mitochondria (PMID 30104959, 34971761)
- Hydrogen Peroxide affects regulation of mitochondrial membrane potential, in Retina, Cell Line, Transformed, Mitochondria (PMID 36639873)
- (isonicotinic acid (2-(4,4,5,5-tetramethyl-(1,3,2)dioxaborolan-2-yl)benzylidene)hydrazide) inhibits the reaction [Hydrogen Peroxide affects regulation of mitochondrial membrane potential], in Myocytes, Cardiac, Cell Line (PMID 27046792)
- MFN2 protein affects the reaction [Hydrogen Peroxide results in increased regulation of mitochondrial membrane potential], in Retina, Cell Line, Transformed, Mitochondria (PMID 36639873)
- Quercetin inhibits the reaction [Hydrogen Peroxide affects regulation of mitochondrial membrane potential], in Myoblasts, Cardiac, Cell Line (PMID 14505808)
- salicylaldehyde inhibits the reaction [Hydrogen Peroxide affects regulation of mitochondrial membrane potential], in Myocytes, Cardiac, Cell Line (PMID 27046792)
- salicylaldehyde isonicotinoyl hydrazone inhibits the reaction [Hydrogen Peroxide affects regulation of mitochondrial membrane potential], in Myocytes, Cardiac, Cell Line (PMID 27046792)
- trilobatin inhibits the reaction [Hydrogen Peroxide affects regulation of mitochondrial membrane potential], in PC12 Cells, Mitochondria (PMID 30104959)
- bellidifolin inhibits the reaction [Hydrogen Peroxide affects regulation of superoxide dismutase activity], in Myocytes, Cardiac, Cell Line (PMID 36518482)
- cordycepin inhibits the reaction [Hydrogen Peroxide results in increased regulation of superoxide dismutase activity], in Insulin-Secreting Cells, Cell Line, Tumor (PMID 35196519)
- Hydrogen Peroxide affects regulation of superoxide dismutase activity, in Myocytes, Cardiac, Cell Line (PMID 36518482)
- Hydrogen Peroxide results in increased regulation of superoxide dismutase activity, in Insulin-Secreting Cells, Cell Line, Tumor (PMID 35196519)
- Hydrogen Peroxide results in increased release of cytochrome c from mitochondria, in PC12 Cells (PMID 16362428)
- Hydrogen Peroxide results in increased release of cytochrome c from mitochondria, in Myoblasts, Cardiac, Cell Line (PMID 14505808)
- Pramipexole inhibits the reaction [Hydrogen Peroxide results in increased release of cytochrome c from mitochondria], in PC12 Cells (PMID 16362428)
- Quercetin inhibits the reaction [Hydrogen Peroxide results in increased release of cytochrome c from mitochondria], in Myoblasts, Cardiac, Cell Line (PMID 14505808)
- Hydrogen Peroxide affects response to nitrosative stress, in Astrocytes, Cell Line (PMID 23691207)
- 3-(indol-3-yl)propionic acid inhibits the reaction [Hydrogen Peroxide results in increased response to oxidative stress], in Hippocampus, Neurons, Cells, Cultured (PMID 10419516)
- Carvedilol inhibits the reaction [Hydrogen Peroxide results in increased response to oxidative stress], in Myocytes, Cardiac (PMID 15670758)
- [Fish Oils co-treated with Risperidone] inhibits the reaction [Hydrogen Peroxide results in increased response to oxidative stress], in PC12 Cells (PMID 20574816)
- Fish Oils inhibits the reaction [Hydrogen Peroxide results in increased response to oxidative stress], in PC12 Cells (PMID 20574816)
- Hydrogen Peroxide affects response to oxidative stress, in Kidney, Cell Line, Tumor (PMID 22606287)
- Hydrogen Peroxide affects response to oxidative stress, in Liver, Cell Line, Tumor (PMID 23578882)
- Hydrogen Peroxide affects response to oxidative stress, in Astrocytes, Cell Line (PMID 23691207)
- Hydrogen Peroxide results in increased response to oxidative stress, in PC12 Cells (PMID 20574816)
- Hydrogen Peroxide results in increased response to oxidative stress, in Myocytes, Cardiac, Cells, Cultured (PMID 12623783)
- Hydrogen Peroxide results in increased response to oxidative stress, in Muscle, Skeletal, Myoblasts (PMID 8558170)
- Hydrogen Peroxide results in increased response to oxidative stress, in Myocytes, Cardiac (PMID 15670758)
- Hydrogen Peroxide results in increased response to oxidative stress, in Cerebellum, Neurons (PMID 11114198)
- Hydrogen Peroxide results in increased response to oxidative stress, in Hippocampus, Neurons, Cells, Cultured (PMID 10419516)
- Resveratrol inhibits the reaction [Hydrogen Peroxide affects response to oxidative stress], in Astrocytes, Cell Line (PMID 23691207)
- Risperidone inhibits the reaction [Hydrogen Peroxide results in increased response to oxidative stress], in PC12 Cells (PMID 20574816)
- Acetylcysteine inhibits the reaction [[Hydrogen Peroxide affects superoxide anion generation] which results in increased abundance of Superoxides], in PC12 Cells, Mitochondria (PMID 30104959)
- Hydrogen Peroxide affects superoxide anion generation, in PC12 Cells, Mitochondria (PMID 30104959)
- Hydrogen Peroxide affects superoxide anion generation, in Kidney, Cell Line (PMID 34896196)
- [Hydrogen Peroxide affects superoxide anion generation] which results in increased abundance of Superoxides, in PC12 Cells, Mitochondria (PMID 30104959)
- [Hydrogen Peroxide affects superoxide anion generation] which results in increased abundance of Superoxides, in Kidney, Cell Line (PMID 34896196)
- Hydrogen Peroxide results in increased superoxide anion generation, in Liver, Cell Line (PMID 23873220)
- trilobatin inhibits the reaction [[Hydrogen Peroxide affects superoxide anion generation] which results in increased abundance of Superoxides], in PC12 Cells, Mitochondria (PMID 30104959)
- 2-(2-amino-3-methoxyphenyl)-4H-1-benzopyran-4-one inhibits the reaction [PDK protein inhibits the reaction [Hydrogen Peroxide results in decreased superoxide dismutase activity]], in PC12 Cells (PMID 25065601)
- 2-(4-morpholinyl)-8-phenyl-4H-1-benzopyran-4-one inhibits the reaction [morroniside inhibits the reaction [Hydrogen Peroxide results in decreased superoxide dismutase activity]], in Granulosa Cells, Cells, Cultured (PMID 32954801)
- Hydrogen Peroxide results in decreased superoxide dismutase activity, in Myocytes, Cardiac (PMID 22633977)
- Hydrogen Peroxide results in decreased superoxide dismutase activity, in PC12 Cells (PMID 25065601)
- Hydrogen Peroxide results in decreased superoxide dismutase activity, in Liver (PMID 29992723)
- Hydrogen Peroxide results in decreased superoxide dismutase activity, in Granulosa Cells, Cells, Cultured (PMID 32954801)
- morroniside inhibits the reaction [Hydrogen Peroxide results in decreased superoxide dismutase activity], in Granulosa Cells, Cells, Cultured (PMID 32954801)
- PDK protein inhibits the reaction [Hydrogen Peroxide results in decreased superoxide dismutase activity], in PC12 Cells (PMID 25065601)
- Resveratrol inhibits the reaction [Hydrogen Peroxide results in decreased superoxide dismutase activity], in Myocytes, Cardiac (PMID 22633977)
- Sirolimus inhibits the reaction [morroniside inhibits the reaction [Hydrogen Peroxide results in decreased superoxide dismutase activity]], in Granulosa Cells, Cells, Cultured (PMID 32954801)
- argan oil inhibits the reaction [[Hydrogen Peroxide affects triglyceride metabolic process] which results in increased abundance of Triglycerides], in Blood (PMID 29463041)
- [Clove Oil co-treated with argan oil] inhibits the reaction [[Hydrogen Peroxide affects triglyceride metabolic process] which results in increased abundance of Triglycerides], in Blood (PMID 29463041)
- Hydrogen Peroxide affects triglyceride metabolic process, in Blood (PMID 29463041)
- [Hydrogen Peroxide affects triglyceride metabolic process] which results in increased abundance of Triglycerides, in Blood (PMID 29463041)
- argan oil inhibits the reaction [[Hydrogen Peroxide affects urea metabolic process] which results in increased abundance of Urea], in Blood (PMID 29463041)
- [Clove Oil co-treated with argan oil] inhibits the reaction [[Hydrogen Peroxide affects urea metabolic process] which results in increased abundance of Urea], in Blood (PMID 29463041)
- Hydrogen Peroxide affects urea metabolic process, in Blood (PMID 29463041)
- [Hydrogen Peroxide affects urea metabolic process] which results in increased abundance of Urea, in Blood (PMID 29463041)
- Hydrogen Peroxide results in increased vasoconstriction, in Lung, Blood Vessels (PMID 3518246)
- piriprost inhibits the reaction [Hydrogen Peroxide results in increased vasoconstriction], in Lung, Blood Vessels (PMID 3518246)
- benzoylcarbonyl-aspartyl-glutamyl-valyl-aspartyl-fluoromethyl ketone inhibits the reaction [[Hydrogen Peroxide co-treated with Cholesterol] results in increased vesicle budding from membrane], in Erythrocytes (PMID 20946910)
- [Hydrogen Peroxide co-treated with Cholesterol] results in increased vesicle budding from membrane, in Erythrocytes (PMID 20946910)
- ARPC2 protein affects the reaction [Hydrogen Peroxide results in increased wound healing, spreading of cells], in Aorta, Myocytes, Smooth Muscle (PMID 24152438)
- Hydrogen Peroxide results in increased wound healing, spreading of cells, in Aorta, Myocytes, Smooth Muscle (PMID 24152438)
- NOX1 protein affects the reaction [Hydrogen Peroxide results in increased wound healing, spreading of cells], in Aorta, Myocytes, Smooth Muscle (PMID 24152438)
- 6-Cyano-7-nitroquinoxaline-2,3-dione inhibits the reaction [Hydrogen Peroxide results in decreased zinc ion homeostasis], in Pars Compacta (PMID 34958835)
- 6-Cyano-7-nitroquinoxaline-2,3-dione inhibits the reaction [[Hydrogen Peroxide results in decreased zinc ion homeostasis] which results in increased abundance of Zinc], in Pars Compacta (PMID 34958835)
- Hydrogen Peroxide affects zinc ion homeostasis, in Thymus Gland, Cells, Cultured (PMID 30779908)
- Hydrogen Peroxide results in decreased zinc ion homeostasis, in Pars Compacta (PMID 34958835)
- [Hydrogen Peroxide results in decreased zinc ion homeostasis] which results in increased abundance of Zinc, in Pars Compacta (PMID 34958835)
- N-(3-oxododecanoyl)homoserine lactone promotes the reaction [Hydrogen Peroxide affects zinc ion homeostasis], in Thymus Gland, Cells, Cultured (PMID 30779908)
